Regulon: RbsR regulon
Species: Pseudomonas fluorescens Pf-5
Database: RegPrecise 3
Biological process: Ribose utilization
Effector: Ribose
Regulator family: LacI
Regulator locus tag: PFL_2104
Regulog: RbsR - Pseudomonadaceae
Regulator type: Transcription factor
Regulation mode: repressor
Size: 7 genes in 1 operons
Method: comparative genomics reconstruction; positions are relative to the first gene's start codon

Regulated operons:
Operon rbsB-rbsA-rbsC-rbsR-rbsK-rbsD-uriH
  Site: TTACGCAAACGTTTGCGCGG at -140 (score 6.3)
  rbsB (PFL_2101): Ribose ABC transport system, periplasmic ribose-binding protein RbsB (TC 3.A.1.2.1)
  rbsA (PFL_2102): Ribose ABC transport system, ATP-binding protein RbsA (TC 3.A.1.2.1)
  rbsC (PFL_2103): Ribose ABC transport system, permease protein RbsC (TC 3.A.1.2.1)
  rbsR (PFL_2104): Transcriptional repressor of ribose utilization, LacI family
  rbsK (PFL_2105): Ribokinase (EC 2.7.1.15)
  rbsD (PFL_2106): D-ribose pyranase (D-ribose mutarotase) (EC 5.5.1.n1)
  uriH (PFL_2107): Inosine-uridine preferring nucleoside hydrolase (EC 3.2.2.1)
